MNXR122960: reaction in the MetaNetX namespace

Reaction: NAD(P) (MNXM137) + dimethyl sulfide (MNXM444) + H2O (WATER) = NAD(P)H (MNXM162231) + dimethyl sulfoxide (MNXM745)
Not balanced or not checked.
Compounds:
- NAD(P) (MNXM137; metacycM:NAD-P-OR-NOP), C21H25N7O14P2*, charge -1, SMILES [*]O[C@@H]1[C@H](O)[C@@H](COP(=O)([O-])OP(=O)([O-])OC[C@H]2O[C@@H]([N+]3=CC=CC(C(N)=O)=C3)[C@H](O)[C@@H]2O)O[C@H]1N1C=NC2=C(N)N=CN=C21
- dimethyl sulfide (MNXM444; chebi:17437), C2H6S, charge 0, SMILES CSC
- H2O (WATER; mnx:WATER), H2O, charge 0, SMILES [H]O[H]
- NAD(P)H (MNXM162231; metacycM:NADH-P-OR-NOP), C21H26N7O14P2*, charge -2, SMILES [*]O[C@@H]1[C@H](O)[C@@H](COP(=O)([O-])OP(=O)([O-])OC[C@H]2O[C@@H](N3C=CCC(C(N)=O)=C3)[C@H](O)[C@@H]2O)O[C@H]1N1C=NC2=C1N=CN=C2N
- dimethyl sulfoxide (MNXM745; chebi:28262), C2H6OS, charge 0, SMILES CS(C)=O
EC numbers: 1.8.1.M2

The same reaction in each source database:
- MetaCyc RXN-9739: dimethyl sulfoxide + NAD(P)H + H+ => dimethyl sulfide + H2O + NAD(P)+
